Type: small molecule
Organism: Homo sapiens

Curated causal relations that act on it:
1. LTC4S (Leukotriene C4 synthase) down-regulates the quantity of [this small molecule] by chemical modification.
  Evidence (PMID 27365393; Homo sapiens): Leukotriene C4 synthase (LTC4S) catalyzes the formation of the proinflammatory lipid mediator leukotriene C4 (LTC4).

Regulated entity: glutathionate(1-)
Identifier: CHEBI:57925